4-hydroxy-3-methylbenzoate (cpd33120) in ModelSEED biochemistry

formula C8H7O3, charge -1, mass 151.141; SMILES Cc1cc(C(=O)[O-])ccc1O; InChIKey LTFHNKUKQYVHDX-UHFFFAOYSA-M

Synonyms: 4-hydroxy-3-methylbenzoic acid

MetaCyc CPD-18291

Formed in:
- H2O + NADP + 4-hydroxy-3-methylbenzaldehyde => NADPH + 2 H+ + 4-hydroxy-3-methylbenzoate (rxn43127, EC 1.2.1.96)
Consumed in:
- NADPH + O2 + H+ + 4-hydroxy-3-methylbenzoate => H2O + NADP + 4-hydroxy-3-(hydroxymethyl)-benzoate (rxn40810, EC 1.14.13.M11)